Dystrophin-glycoprotein complex DGC, skeletal muscle
Oryctolagus cuniculus, CORUM

These proteins provide a physical connection between the extracellular matrix and the intracellular cytoskeleton of muscle cells. Since Dmd from rabbit was not available in the UniProt database at the time of annotation, the orthologous protein from mouse was used.

Functions: striated muscle contraction; skeletal muscle tissue development; striated muscle tissue development; plasma membrane
Disease: DGC complex is involved in several forms of muscular dystrophy (Duchenne muscular dystrophy DMD, the milder Becker muscular dystrophy BMD) and cardiomyopathy (PMID:15117830).
Cell line: striated muscle
Purification: ion exchange chromatography
Reference: PMID 9395445

Subunits (8):
- DAG1 (dystroglycan 1): Dystroglycan
- DMD (dystrophin): Dystrophin
- SGCA (sarcoglycan alpha): Alpha-sarcoglycan
- SGCB (sarcoglycan beta): Beta-sarcoglycan
- SGCD (sarcoglycan delta): Sarcoglycan delta
- SGCG (sarcoglycan gamma): Gamma-sarcoglycan
- SNTA1 (syntrophin alpha 1): Alpha-1-syntrophin
- SSPN (sarcospan): Sarcospan
